apicidin
Mus musculus, Comparative Toxicogenomics Database, MeSH C102351

Apicidin results in increased expression of mRNA:
- Cdon, Fam20c, Hbegf, Rgs16 (PMID 27645313)

Apicidin results in increased expression of protein:
- Abcb1a, Abcg2 (PMID 30897286)

Apicidin affects the localization of protein:
- Brd2 (PMID 25769527)

Interactions in context:
- apicidin inhibits the reaction [Dexamethasone results in increased expression of AMPD3 mRNA] (PMID 23946490)
- apicidin inhibits the reaction [Dexamethasone results in increased expression of CAVIN2 mRNA] (PMID 23946490)
- apicidin inhibits the reaction [Dexamethasone results in decreased expression of CDON mRNA] (PMID 27645313)
- apicidin inhibits the reaction [IL3 protein results in increased expression of CISH mRNA] (PMID 25769527)
- apicidin inhibits the reaction [Dexamethasone results in decreased expression of FAM20C mRNA] (PMID 27645313)
- apicidin promotes the reaction [IL3 protein results in increased expression of FOS mRNA] (PMID 25769527)
- apicidin inhibits the reaction [Dexamethasone results in increased expression of H6PD mRNA] (PMID 23946490)
- apicidin inhibits the reaction [Dexamethasone results in decreased expression of HBEGF mRNA] (PMID 27645313)
- apicidin inhibits the reaction [Dexamethasone results in decreased expression of HES1 mRNA] (PMID 27645313)
- apicidin inhibits the reaction [Dexamethasone results in decreased expression of IGSF9 mRNA] (PMID 27645313)
- apicidin inhibits the reaction [IL3 protein results in increased expression of MYC mRNA] (PMID 25769527)
- apicidin inhibits the reaction [IL3 protein results in increased expression of OSM mRNA] (PMID 25769527)
- apicidin inhibits the reaction [Dexamethasone results in decreased expression of MEX3A mRNA] (PMID 27645313)
- apicidin inhibits the reaction [Dexamethasone results in decreased expression of RGS16 mRNA] (PMID 27645313)
- apicidin inhibits the reaction [Dexamethasone results in increased expression of ROR1 mRNA] (PMID 23946490)
- apicidin inhibits the reaction [Dexamethasone results in increased expression of SLC35D1 mRNA] (PMID 23946490)
- apicidin inhibits the reaction [Dexamethasone results in increased expression of TGM2 mRNA] (PMID 23946490)
- apicidin inhibits the reaction [RU24858 inhibits the reaction [Lipopolysaccharides results in increased expression of ZFP36 mRNA]] (PMID 15710351)

Effects on cell and tissue processes:
- apicidin results in increased histone H3 acetylation, in Bone Marrow, Cell Line (PMID 25769527)
- apicidin results in increased histone H3 acetylation, in Corpus Striatum (PMID 30897286)
- apicidin results in increased histone H4 acetylation, in Bone Marrow, Cell Line (PMID 25769527)
